Pathway figure: Origin and detoxification of MG
Paper: Methylglyoxal, a Knot to Be Untied in Brain Glucose Hypometabolism. Vitor Gayger-Dias, et al. Metabolites. 2025 Nov;15(11). PMC12654855, F1
Candidate Homo sapiens genes, from OCR of the figure and alias matching: OMP, HCCAT5, SLCO6A1, GSTK1, GSTA1, GSTA2, GSTA3, GSTA4, GSTA5, GSTM1, GSTM2, GSTM3, GSTM4, GSTM5, GSTO1, GSTO2, GSTP1, GSTT1, GSTT2, GSTZ1, GSTT2B, GLO1, SIGLEC12, HAGH

Caption: Origin and detoxification of MG. In the glycolytic pathway, fructose-1,6-bisphosphate (F1,6bisP) is cleaved to dihydroxyacetone phosphate (DHAP) and glyceraldehyde-3P (GA3P). Part of DHAP is spontaneously dephosphorylated and isomerized to methylglyoxal (MG). MG reacts with glutathione (GSH) to form hemithioacetal (HTA). HTA, in turn, in a reaction catalyzed by glyoxalase-1 (GLO-1), produces S-lactoyl-glutathione (SLG). SLG, in a reaction catalyzed by glyoxalase-2 (GLO-2), produces D-lactate and regenerates GSH. D-lactate is converted to pyruvate, delivering its electrons directly to the respiratory chain, in a reaction catalyzed by mitochondrial D-lactate dehydrogenase (mDLD). Note that oxidized glutathione (GSSG) can, spontaneously and through the action of GST (glutathione-S-transferase), glutathionylate -SH groups of proteins. SLG can also do this (as indicated by the dotted line), in a process catalyzed by GLO-2
